Organism: Xanthomonas oryzae pv. oryzae (strain MAFF 311018)

Sub-pathway: L-arginine from L-ornithine and carbamoyl phosphate
Step 3 of 3: Argininosuccinate lyase, gene argH (XOO2515), UniProt Q2P2F7, EC 4.3.2.1
  2-(N(omega)-L-arginino)succinate = fumarate + L-arginine [RHEA:24020]
  Location: Cytoplasm
  Evidence for the pathway: by sequence model

Sub-pathway: N(2)-acetyl-L-ornithine from L-glutamate
Step 3 of 4: N-acetyl-gamma-glutamyl-phosphate reductase, gene argC (XOO2516), UniProt Q2P2F6, EC 1.2.1.38
  N-acetyl-L-glutamate 5-semialdehyde + phosphate + NADP(+) = N-acetyl-L-glutamyl 5-phosphate + NADPH + H(+) [RHEA:21588]
  Location: Cytoplasm
  Function: Catalyzes the NADPH-dependent reduction of N-acetyl-5-glutamyl phosphate to yield N-acetyl-L-glutamate 5-semialdehyde.
  Evidence for the pathway: by sequence model

Pathway: L-arginine biosynthesis (amino-acid biosynthesis) in Xanthomonas oryzae pv. oryzae (strain MAFF 311018).
